Possible Homo sapiens genes, matched automatically to the figure's text: PINK1, TBK1, CXCL9, CXCL10

Caption: Traditional Chinese medicine combined with tumor immunology mediates mitophagy in CRCSQYC formula improves the efficacy of PD-1 monoclonal antibodies in CRC by regulating dendritic cell mitophagy via the PINK1-Parkin pathway. Reproduced with permission from ref.105
Paper: Advances in mitochondrial-targeted colorectal cancer therapy: Mechanistic insights and clinical translation. Hao Che, et al. iScience. 2026 Feb 20;29(2). PMC12816803, F4
Pathway figure: Traditional Chinese medicine combined with tumor immunology mediates mitophagy in CRCSQYC formula improves the efficacy of PD-1 monoclonal antibodies in CRC by regulating dendritic cell mitophagy via the PINK1-Parkin pathway
